Lovastatin
Oryctolagus cuniculus, Comparative Toxicogenomics Database, MeSH D008148

Interactions in context:
- [Lovastatin co-treated with Cholesterol, Dietary] affects the activity of CAT protein (PMID 11720089)
- PON3 protein results in increased hydrolysis of Lovastatin (PMID 10931838)

Effects on cell and tissue processes:
- [Lovastatin co-treated with Cholesterol, Dietary] affects hydrogen peroxide biosynthetic process, in Liver, Mitochondria (PMID 11720089)
- [Lovastatin co-treated with Cholesterol, Dietary] affects lipid catabolic process, in Plasma (PMID 11720089)
- [Lovastatin co-treated with Cholesterol, Dietary] affects lipid catabolic process, in Liver (PMID 11720089)
